IMP biosynthesis via de novo pathway in Francisella tularensis subsp. novicida (strain ATCC 15482 / CCUG 33449 / U112)

Class: Purine metabolism

Sub-pathway: N(2)-formyl-N(1)-(5-phospho-D-ribosyl)glycinamide from N(1)-(5-phospho-D-ribosyl)glycinamide (formate route)
Step 1 of 1: Formate-dependent phosphoribosylglycinamide formyltransferase, gene purT (FTN_1745), UniProt A0Q8N2, EC 6.3.1.21
  N(1)-(5-phospho-beta-D-ribosyl)glycinamide + formate + ATP => N(2)-formyl-N(1)-(5-phospho-beta-D-ribosyl)glycinamide + ADP + phosphate + H(+) [RHEA:24829]
  Evidence for the pathway: by sequence model
